EC 2.5.1.17: cob(I)yrinic acid a,c-diamide adenosyltransferase (BRENDA) (part 1 of 6)
Synonyms: ACAT, adenosyltransferase, vitamin B12s, aquacob(I)alamin adenosyltransferase, aquocob(I)alamin adenosyltransferase, ATP: cobalamin adenosyltransferase, ATP:co(I)rrinoid adenosyltransferase, ATP:cob(I)alamin adenosyltransferase, ATP:cob(I)alamin Cobeta-adenosyltransferase, ATP:cob(I)alamin transferase (ATR), ATP:cobalamin adenosyltransferase, ATP:corrinoid adenosyltransferase, ATR, cob(I)alamin adenosyltransferase, CobA, CobA-type ATP:Co(I)rrinoid adenosyltransferase, cobalamin adenosyltransferase, CobAMm, cobO mutant SVQ336, cobO mutant SVQ524, cobO mutantSVQ336, EutT, hATR, homologeous to PduO-type ATP: cob(I)alamin adenosyltransferase, human adenosyltransferase, human ATP: cob(I)alamin adenosyltransferase, human-type ACA, human-type ATP: co(I)rrinoid adenosyltransferase, human-type ATP: cob(I)alamin adenosyltransferase, LrPduO, methylmalonic aciduria type B, MMAB, MMAB protein, PduO, PduO adenosyltransferase, PduO enzyme, PduO-type ACA, PduO-type adenosine 5'-triphosphate:corrinoid adenosyltransferase, PduO-type ATP: cobalamin adenosyltransferase, PduO-type ATP:Co(I)rrinoid adenosyltransferase, PduO-type ATP:cob(I)alamin adenosyltransferase, PduO-type ATP:corrinoid adenosyltransferase, PduO-type corrinoid adenosyltransferase, ST1454, ST2180, TA1434, vitamin B12s adenosyltransferase
KEGG pathways: Porphyrin metabolism
BRENDA pathways: vitamin B12 metabolism

Protein:
- Clostridium tetanomorphum, Propionibacterium freudenreichii subsp. shermanii, Lactobacillus delbrueckii, Lactobacillus leichmannii, Serratia plymuthica, Bos taurus, Homo sapiens, Salmonella enterica, Bacillus cereus, Limosilactobacillus reuteri, Methylorubrum extorquens, Salmonella enterica JE6583, Listeria monocytogenes [Vitols 1966, Mudd 1973, Beck 1980, Parry 1985, Sato 1984, Leal 2003, Stich 2005a, Stich 2005b, Johnson 2004, Erger 2007, Park 2008a, Mera 2007, St Maurice 2008, Park 2008b, Mera 2009, Padovani 2009, Mera 2010, Zhang 2009, Park 2015, Pallares 2016, Moore 2014, Stracey 2018]
- 2 common polymorphic variants 239K and 239M of the enzyme; Homo sapiens [Leal 2004]
- EutT; 2 enzymes encoded by genes eutT and cobA with different primary sequences, cobA is a housekeeping gene, several derivatives of strain TR6583, several geno- and phenotypes, overview; Salmonella enterica [Buan 2004]
- HH103, strain SVQ336; HH103, strain SVQ524; Sinorhizobium fredii [Medina 2009]
- gene cblB; Homo sapiens [Zhang 2006]
- gene cobA; Salmonella enterica [Moore 2012]
- gene eutT, eutT is no housekeeping gene in contrast to the other enzyme-encoding gene cobA; Salmonella enterica [Buan 2006b]
- gene pduO; Limosilactobacillus reuteri, Limosilactobacillus reuteri CRL1098, Bacillus cereus [St.Maurice 2007, Park 2011, Park 2012]
- orf MM3138, housekeeping gene cobAMm; Methanosarcina mazei [Buan 2006a]
- serovar typhimurium; Salmonella enterica [Fonseca 2001, Johnson 2001, Fonseca 2002]
- structural gene cob A; Salmonella enterica subsp. enterica serovar Typhimurium [Suh 1995]
- sv. typhimurium, several strains, overview, gene cobA; Salmonella enterica [Buan 2005]
- A0A0E1R5H0; Listeria monocytogenes, Listeria monocytogenes LL195 [Costa 2020]
- A0A0H3GFM5; Listeria monocytogenes, Listeria monocytogenes 10403S [Costa 2018]
- A0A5Z8GIG6; Salmonella enterica [Ortiz de Orue Lucana 2016]
- BTH_I1293 (Q2SZ09); Burkholderia thailandensis [Moon 2008]
- btuR (P31570) (CobA; 2 enzymes encoded by genes eutT and cobA with different primary sequences, cobA is a housekeeping gene, several derivatives of strain TR6583, several geno- and phenotypes, overview); Salmonella enterica subsp. enterica serovar Typhimurium [Buan 2004]
- btuR (P31570) (serovar typhimurium LT2); Salmonella enterica [Pallares 2014]
- btuR (P31570) (serovar typhimurium, structural gene pduO, this DNA sequence encodes for several enzymes); Salmonella enterica subsp. enterica serovar Typhimurium [Johnson 2001]
- cobA (Q50EJ2); Limosilactobacillus reuteri [Park 2016]
- cobO (P29930) (recombinant strain SC510 Rifr containing plasmid pXL227, this DNA seuqence encodes for several enzymes); Pseudomonas denitrificans (nom. rej.) [Debussche 1991, Crouzet 1991]
- MMAB (Q96EY8); Homo sapiens [Leal 2003, Schubert 2006, Fan 2008]
- ST1454 (Q970Z7); Sulfurisphaera tokodaii 7 [Tanaka 2007]
- ST1454 (Q970Z7) (thermophilic archeon); Sulfurisphaera tokodaii [Tanaka 2007]
- Ta1434 (Q9HIA7) (Ta1434 (Q9HIA7): gene TA1434); Thermoplasma acidophilum [Saridakis 2004]

Reaction and mechanism:
- 2 ATP + 2 cob(II)alamin + a reduced flavoprotein = 2 triphosphate + 2 adenosylcob(III)alamin + an oxidized flavoprotein (Cys79, Cys80, and Cys83 are important for catalysis); Salmonella enterica [Buan 2006b]
- 2 ATP + 2 cob(II)alamin + a reduced flavoprotein = 2 triphosphate + 2 adenosylcob(III)alamin + an oxidized flavoprotein (active site and substrate binding sites and structures, molecular architecture); Limosilactobacillus reuteri [St.Maurice 2007]
- 2 ATP + 2 cob(II)alamin + a reduced flavoprotein = 2 triphosphate + 2 adenosylcob(III)alamin + an oxidized flavoprotein (nucleophilic attack from reduced Co1+ ion of cob(I)alamin to the C-5 carbon of ATP, ordered substrate binding mechanism with ATP being first and essential for catalysis); Limosilactobacillus reuteri [Mera 2007]
- 2 ATP + 2 cob(II)alamin + a reduced flavoprotein = 2 triphosphate + 2 adenosylcob(III)alamin + an oxidized flavoprotein (reaction mechanism); Salmonella enterica [Buan 2005]
- 2 ATP + 2 cob(II)alamin + a reduced flavoprotein = 2 triphosphate + 2 adenosylcob(III)alamin + an oxidized flavoprotein (reaction mechanism, substrate structure); Salmonella enterica [Stich 2005b]
- 2 ATP + 2 cob(II)alamin + a reduced flavoprotein = 2 triphosphate + 2 adenosylcob(III)alamin + an oxidized flavoprotein (residues Phe91 and Trp93 play a critical role in the mechanism of four-coordinate Cob(II)alamin formation in the active site of the Salmonella enterica ATP:Co(I)rrinoid adenosyltransferase enzyme, overview. The enzyme adopts a closed conformation and residues Phe91 and Trp93 displace 5,6-dimethylbenzimidazole, the lower nucleotide ligand base of cobalamin, to generate a transient four-coordinate cobalamin, which is critical in the formation of the AdoCbl Co-C bond, important role of bulky hydrophobic side chains in the active site. CobA and PduO increase the redox potential of the cob(II)alamin/cob(I)alamin couple to facilitate formation of the Co-C bond, in both cases the polar coordination of the lower ligand to the cobalt ion is eliminated by placing that face of the corrin ring adjacent to a cluster of bulky hydrophobic side chains); Salmonella enterica [Moore 2012]
- 2 ATP + 2 cob(II)alamin + a reduced flavoprotein = 2 triphosphate + 2 adenosylcob(III)alamin + an oxidized flavoprotein (to overcome the thermodynamically challenging Co2+ -> Co1+ reduction, the enzyme drastically weakens the axial ligand-Co2+ bond so as to generate effectively four-coordinate Co2+-corrinoid species, mechanism, overview. The entire hydrophobic pocket below the corrin ring, and not just residue F112, is critical for the removal of the axial ligand from the cobalt center of the Co2+-corrinoids. Large role of the ATP-induced active-site conformational changes with respect to the formation of 4c Co(II)Cbl); Limosilactobacillus reuteri [Park 2012]
- 2 ATP + 2 cob(II)yrinic acid a,c-diamide + a reduced flavoprotein = 2 triphosphate + 2 adenosylcob(III)yrinic acid a,c-diamide + an oxidized flavoprotein (Cys79, Cys80, and Cys83 are important for catalysis); Salmonella enterica [Buan 2006b]
- 2 ATP + 2 cob(II)yrinic acid a,c-diamide + a reduced flavoprotein = 2 triphosphate + 2 adenosylcob(III)yrinic acid a,c-diamide + an oxidized flavoprotein (active site and substrate binding sites and structures, molecular architecture); Limosilactobacillus reuteri [St.Maurice 2007]
- 2 ATP + 2 cob(II)yrinic acid a,c-diamide + a reduced flavoprotein = 2 triphosphate + 2 adenosylcob(III)yrinic acid a,c-diamide + an oxidized flavoprotein (not yet confimed); Sulfurisphaera tokodaii, Limosilactobacillus reuteri [Tanaka 2007, St Maurice 2008]
- 2 ATP + 2 cob(II)yrinic acid a,c-diamide + a reduced flavoprotein = 2 triphosphate + 2 adenosylcob(III)yrinic acid a,c-diamide + an oxidized flavoprotein (reaction mechanism); Salmonella enterica [Buan 2005]
- 2 ATP + 2 cob(II)yrinic acid a,c-diamide + a reduced flavoprotein = 2 triphosphate + 2 adenosylcob(III)yrinic acid a,c-diamide + an oxidized flavoprotein (residues Phe91 and Trp93 play a critical role in the mechanism of four-coordinate Cob(II)alamin formation in the active site of the Salmonella enterica ATP:Co(I)rrinoid adenosyltransferase enzyme, overview.. The enzyme adopts a closed conformation and residues Phe91 and Trp93 displace 5,6-dimethylbenzimidazole, the lower nucleotide ligand base of cobalamin, to generate a transient four-coordinate cobalamin, which is critical in the formation of the AdoCbl Co-C bond, important role of bulky hydrophobic side chains in the active site. CobA and PduO increase the redox potential of the cob(II)alamin/cob(I)alamin couple to facilitate formation of the Co-C bond, in both cases the polar coordination of the lower ligand to the cobalt ion is eliminated by placing that face of the corrin ring adjacent to a cluster of bulky hydrophobic side chains); Salmonella enterica [Moore 2012]

Natural substrates and products:
- ATP:Cobalamin adenosyltransferases catalyze the transfer a 5'-deoxyadenosyl moiety from ATP to cob(I)alamin in the synthesis of the Co-C bond of coenzyme B12; Bacillus cereus [Park 2011]
- EuT substrate specificity, overview, reaction cycle involving EutT and CobA, overview; Salmonella enterica [Buan 2006b]
- EutT is necessary and sufficient for growth of a cobA eutT strain on ethanolamine as a carbon and energy or nitrogen source; Salmonella enterica, Salmonella enterica subsp. enterica serovar Typhimurium [Buan 2004]
- The PduO-type ATP:corrinoid adenosyltransferase catalyzes the transfer of the adenosyl-group of ATP to Co1+-cobalamin and Co1+-cobinamide substrates to synthesize adenosylcobalamin and adenosylcobinamide, respectively; Limosilactobacillus reuteri [Park 2012]
- enzyme defects cause methylmalonic aciduria type B, regulation, overview; Homo sapiens [Zhang 2006]
- the enzyme catalyzes the final step in the conversion of cyanocobalamin, i.e. vitamin B12, to the essential human cofactor adenosylcobalamin, defects in the enzyme through mutations in the gene encoding the enzyme can result in the metabolic disorder known as methylmalonic aciduria, MMA; Homo sapiens [Schubert 2006]
- the enzyme interacts with the methionine synthase reductase MSR, which catalyzes the reduction of cob(II)almin to cob(I)alamin, both enzymes activate each other, stoichiometry of the MSR-ATR system, overview; Homo sapiens [Leal 2004]
- the flavodoxin in vivo reducing agent that serves as the electron donor to the enzyme possesses a reduction potential that is considerably more positive than that of the Co2+/1+ couple of the corrinoid substrate, the enzyme overcomes this challenge by formation of an ATP-activated unique paramagnetic Co2+ corrinoid species by partial conversion, overview; Salmonella enterica [Stich 2005b]
- 2 ATP + 2 cob(II)alamin + a reduced flavoprotein -> 2 triphosphate + 2 adenosylcob(III)alamin + an oxidized flavoprotein; Listeria monocytogenes, Listeria monocytogenes LL195 [Costa 2020]
- ATP + cob(I)alamin -> triphosphate + adenosylcob(I)alamine; Salmonella enterica, Limosilactobacillus reuteri [Moore 2012, Park 2012]
- ATP + cob(I)alamin -> triphosphate + adenosylcob(III)alamin (final step in the conversion of vitamin B12 to coenzyme B12, the latter being required for degradation of 1,2-propanediol); Salmonella enterica [Johnson 2004]
- ATP + cob(I)alamin -> triphosphate + adenosylcob(III)alamin (mechanism of adenosylcobalamin biosynthesis); Salmonella enterica [Stich 2005b]
- ATP + cob(I)alamin -> triphosphate + adenosylcob(III)alamin (product: adenosyltransferase enzymes lower the thermodynamic barrier of the Co2+ to Co+ reduction needed for the formation of the unique organometalic Co-C bond of adenosylcobalamin); Limosilactobacillus reuteri [Mera 2010]
- ATP + cob(I)alamin -> triphosphate + adenosylcob(III)alamin (product: adenosyltransferase enzymes lower the thermodynamic barrier of the Co2+ toCo+ reduction needed for the formation of the unique organometalic Co-C bond of adenosylcobalamin); Homo sapiens [Mera 2010]
- ATP + cob(I)alamin -> triphosphate + adenosylcobalamin; Thermoplasma acidophilum [Saridakis 2004]
- ATP + cob(I)alamin -> triphosphate + adenosylcobalamin (polymorphic variants 239K and 239M, biosynthesis of adenosylcobalamin); Homo sapiens [Leal 2004]
- ATP + cob(I)alamin -> triphosphate + coenzyme B12; Propionibacterium freudenreichii subsp. shermanii, Clostridium tetanomorphum, Lactobacillus delbrueckii, Lactobacillus leichmannii, Pseudomonas denitrificans (nom. rej.) [Mudd 1973, Beck 1980, Parry 1985, Debussche 1991]
- ATP + cob(I)alamin -> triphosphate + coenzyme B12 (involved in vitamin B12 metabolism); Clostridium tetanomorphum [Vitols 1966]
- ATP + cob(I)alamin -> triphosphate + coenzyme B12 (the main role of this enzyme is apparently the conversion of inactive cobalamins to adenosyl cobalamin for 1,2 propanediol degradation); Salmonella enterica subsp. enterica serovar Typhimurium [Johnson 2001]
- ATP + cob(I)alamin => triphosphate + adenosylcob(III)alamin (last step in the corrinoid adenosylation pathway, EutT and CobA); Salmonella enterica, Salmonella enterica subsp. enterica serovar Typhimurium [Buan 2004]
- ATP + cob(I)yrinic acid a,c-diamide -> triphosphate + adenosylcob(III)yrinic acid a,c-diamide; Salmonella enterica [Pallares 2014]
- ATP + cobinamide -> triphosphate + adenosylcobinamide; Limosilactobacillus reuteri, Salmonella enterica [Park 2012, Pallares 2014]
- cob(I)alamin + ADP -> adenosylcobalamin + diphosphate; Salmonella enterica [Buan 2006b]
- cob(I)alamin + ATP + H2O + H+ -> adenosylcobalamin + diphosphate + phosphate; Salmonella enterica [Buan 2006b]
- cob(I)alamin + ATP -> adenosylcobalamin + triphosphate; Methanosarcina mazei [Buan 2006a]
- cob(I)alamin + ATP -> adenosylcobalamin + triphosphate (adenosylation of the corrinoid ring of cob(I)alamin generates coenzyme B12, i.e. adenosylcobalamin or AdoCbl, an essential cofactor used by enzymes that catalyze intramolecular rearrangements, deaminations, dehydrations, reductions, and reductive dehalogenations); Limosilactobacillus reuteri, Limosilactobacillus reuteri CRL1098 [St.Maurice 2007]
- cob(I)alamin + ATP -> adenosylcobalamin + triphosphate (adenosylcobalamin is a cofactor required by the methylmalonyl-CoA mutase); Homo sapiens [Zhang 2006]
- cob(I)alamin + ATP -> adenosylcobalamin + triphosphate (cobalamin assimilation and recycling pathway, overview, enzyme deficiency causes methylmalonic aciduria, MMA, is an autosomal recessive disease with symptoms that include ketoacidosis, lethargy, recurrent vomiting, dehydration, respiratory distress, muscular hypotonia and death due to methylmalonic acid levels that are up to 1000fold greater than normal, overview); Homo sapiens [Erger 2007]
- cob(I)alamin + ATP -> adenosylcobalamin + triphosphate (the enzyme is required to adenosylate de novo biosynthetic intermediates of adenosylcobalamin and to salvage incomplete and complete corrinoids from the environment of this bacterium); Salmonella enterica [Buan 2005]
- cob(I)alamin + CTP + H2O + H+ -> cytosylcobalamin + diphosphate + phosphate; Salmonella enterica [Buan 2006b]
- cob(I)alamin + dATP + H2O + H+ -> deoxyadenosylcobalamin + diphosphate + phosphate; Salmonella enterica [Buan 2006b]
- cob(I)alamin + GTP + H2O + H+ -> guanosylcobalamin + diphosphate + phosphate (low activity); Salmonella enterica [Buan 2006b]
- cob(I)alamin + ITP -> hypoxanthosylcobalamin + diphosphate + phosphate (low activity); Salmonella enterica [Buan 2006b]
- cob(I)alamin + UTP -> uranylcobalamin + diphosphate + phosphate (low activity); Salmonella enterica [Buan 2006b]
- cob(I)inamide + ATP -> adenosylcobinamide + triphosphate; Methanosarcina mazei [Buan 2006a]

Substrates and products:
- GTP, CTP show only small activity as substrates; Serratia plymuthica [Sato 1984]
- MgATP and Cob(II)alamin binding sites, structure comparison overview; Bacillus cereus [Park 2011]
- S-adenosylmethionine, vitamin B12r or B12a, AMP, ADP are no substrates; Clostridium tetanomorphum [Vitols 1966, Mudd 1973]
- TTP does not serve as substrate; Limosilactobacillus reuteri [Mera 2007]
- UTP, GTP, ITP are poor substrates; Clostridium tetanomorphum [Mudd 1973]
- cobyrinic acid is not a substrate; Pseudomonas denitrificans (nom. rej.) [Debussche 1991]
- conserved residues are R119, R124, and E126; Thermoplasma acidophilum [Saridakis 2004]
- crucial role of the 2'-OH group of the ribosyl moiety of ATP, the gamma-phosphate of ATP is critical for positioning the target for nucleophilic attack, differences in the base of the nucleotide have no effect on enzyme activity, 2'-deoxynucleotides fails to serve as substrates; Salmonella enterica [Fonseca 2002]
- enzyme-substrate interactions, intermediate/transition structures, spectroscopic mechanism analysis, computational modeling, overview; Salmonella enterica [Stich 2005b]
- hydroxocobamides or cyanocobamides in which benzimidazole replaces 5,6-dimethylbenzimidazole, or cyanocobamide in which an adenine group replaces 5,6-dimethylbenzimidazole, can also act as substrates; Propionibacterium freudenreichii subsp. shermanii, Clostridium tetanomorphum [Mudd 1973]
- in the active site, the corrin ring of Co(II)rrinoids is firmly locked in place by several amino acid side chains so as to facilitate the dissociation of the axial ligand; Salmonella enterica [Ortiz de Orue Lucana 2016]
- indications for cob(I)alamin-binding due to decrease in light absorbance by cob(I)alamin at 388 nm and conversion to a compound with absorbance maximum at 485 nm, different from adenosylcobalamin; Sulfurisphaera tokodaii [Tanaka 2007]
- no ATP: cob(I)alamin adenosyltransferase activity detectable (anaerobic, 20 min, 80°C, pH 8, in presence of 1 mM titanium (III) citrate), no increase in light absorbance by presumably adenosylcobalamin at 525 nm; Sulfurisphaera tokodaii [Tanaka 2007]
- no activity with ADP and AMP; Homo sapiens [Leal 2004]
- no in vitro activity by mutants R215K, R225K as well as K78Q, E84K, G87R, D90N, E91K, L92S, S94L, R186W, C189Y, R190C, R191W, E193K, R194G, F212S, S217R, L220P, and L223P; Homo sapiens [Fan 2008]
- no mediation of base-off transition of adenosylcobalamin (key step of catalytic mechanism) by mutants D64G, F83S, G87R, D90N, E91K, L92S, S94L, C189Y, R191W, E193K, R194G, F212S, S217R, L220P, and L223P; Homo sapiens [Fan 2008]
- only two of the three active sites within the trimer contain the bound ATP substrate, twenty residues at the enzymes N-terminus become ordered upon binding of ATP to form an ATP-binding site and an extended cleft that likely binds cobalamin, cobalamin binding site structure involving residue R186, overview; Homo sapiens [Schubert 2006]
- random or ordered ternary complex mechanism, the N-terminal domain is responsible for the catalytic activity and substrate binding and has similar biochemical properties and kinetic constants as the full-length enzyme; Salmonella enterica [Johnson 2004]
- the enzyme can use free dihydroflavins to drive the adenosylation of cob(II)alamin; Salmonella enterica, Salmonella enterica JE6583 [Moore 2014]
- the enzyme is unable to remove the axial solvent ligand from cob(II)inamide and fails to accomplish the Co(II) to Co(I)rrinoid reduction under physiologically relevant conditions; Salmonella enterica [Park 2015]
- to overcome the thermodynamically challenging Co2+ -> Co1+ reduction, the enzyme drastically weakens the axial ligand-Co2+ bond so as to generate effectively four-coordinate Co2+-corrinoid species, mechanism, overview. The entire hydrophobic pocket below the corrin ring, and not just residue F112, is critical for the removal of the axial ligand from the cobalt center of the Co2+-corrinoids. Large role of the ATP-induced active-site conformational changes with respect to the formation of 4c Co(II)Cbl; Limosilactobacillus reuteri [Park 2012]
- 2'-deoxy-ATP + cob(I)alamin + H2O -> ?; Limosilactobacillus reuteri [Mera 2007]
- ATP + cob(I)alamin + H2O -> ? (anaerobic, 20 min, 80°C, pH 8, in presence of 1 mM titanium (III) citrate; product: ATP-dependent cob(I)alamin consumption to a yet unknown compound); Sulfurisphaera tokodaii [Tanaka 2007]
- ATP + cob(I)alamin + H2O -> adenosylcobalamin + diphosphate + phosphate (37°C; product: monitoring adenosylcobalamin formation at 388 nm in continous spectrophotometric assay); Limosilactobacillus reuteri [Mera 2007]
- ATP + cob(I)alamin + H2O -> phosphate + diphosphate + adenosylcobalamin (anaerobic, 20 min, 80°C, pH 8, in presence of 1 mM titanium (III) citrate; product: measured by decrease in light absorbance by cob(I)alamin at 388 nm and increase of light absorbance by presumably adenosylcobalamin at 525 nm); Sulfurisphaera tokodaii [Tanaka 2007]
- ATP + cob(I)alamin -> triphosphate + adenosylcob(I)alamine; Salmonella enterica, Salmonella enterica JE6583 [Park 2015, Pallares 2016, Moore 2014]
- ATP + cob(I)alamin -> triphosphate + adenosylcob(III)alamin; Limosilactobacillus reuteri [Mera 2010]
- ATP + cob(I)alamin -> triphosphate + adenosylcob(III)alamin (binding of the substrate ATP to ATR that is fully loaded with 5'-deoxyadenosylcobalamin leads to the ejection of 1 equivalent of the cofactor into solution. In the presence of methylmalonyl-CoA mutase and ATP, 5'-deoxyadenosylcobalamin is transferred from ATR to the acceptor protein in a process that exhibits an 3.5fold lower Kact for ATP compared to the one in which cofactor is released into solution. ATP favorably influences cofactor transfer in the forward direction by reducing the ratio of apo-methylmalonyl-CoA mutase/holo-ATR required for delivery of 1 equivalent of 5'-deoxyadenosylcobalamin, from 4 to 1. A rotary rotary mechanism for ATR function is proposed in which, at any given time, only two of its active sites are used for 5'-deoxyadenosylcobalamin synthesis and where binding of ATP to the vacant site leads to the transfer of the high value 5'-deoxyadenosylcobalamin product to the acceptor mutase); Methylorubrum extorquens [Padovani 2009]
- ATP + cob(I)alamin -> triphosphate + adenosylcob(III)alamin (formation of the the essential C-Co bond by transferring the adenosyl group from a molecule of ATP to a transient Co1+ corrinoid species generated by the active site); Salmonella enterica [Stich 2005b]
- ATP + cob(I)alamin -> triphosphate + adenosylcobalamin (polymorphic variants 239K and 239M, ATP is highly preferred as adenosyl donor); Homo sapiens [Leal 2004]
- ATP + cob(I)alamin -> triphosphate + coenzyme B12; Pseudomonas denitrificans (nom. rej.), Serratia plymuthica, Bos taurus, Homo sapiens [Crouzet 1991, Sato 1984, Leal 2003]
- ATP + cob(I)alamin -> triphosphate + coenzyme B12 (product: adenosylcobalamin, B12-coenzyme or deoxyadenosyl-B12); Propionibacterium freudenreichii subsp. shermanii, Lactobacillus delbrueckii, Clostridium tetanomorphum, Lactobacillus leichmannii, Pseudomonas denitrificans (nom. rej.), Salmonella enterica subsp. enterica serovar Typhimurium, Salmonella enterica [Mudd 1973, Beck 1980, Debussche 1991, Suh 1995, Fonseca 2001, Johnson 2001, Fonseca 2002]
- ATP + cob(I)alamin -> triphosphate + coenzyme B12 (stereospecific process which proceeds with overall inversion of configuration at C-5' of the adenosyl moiety; product: adenosylcobalamin, B12-coenzyme or deoxyadenosyl-B12); Clostridium tetanomorphum [Parry 1985]
- ATP + cob(I)alamin -> triphosphate + coenzyme B12 (transfers the adenosyl-group of ATP to the reduced cobalt atom of the cobalamin molecule; product: adenosylcobalamin, B12-coenzyme or deoxyadenosyl-B12); Clostridium tetanomorphum [Vitols 1966]
- ATP + cob(I)alamin -> tripolyphosphate + coenzyme B12; Sulfurisphaera tokodaii, Sulfurisphaera tokodaii 7 [Tanaka 2007]
- ATP + cob(I)alamin <=> triphosphate + coenzyme B12 (product: adenosylcobalamin, B12-coenzyme or deoxyadenosyl-B12); Clostridium tetanomorphum [Mudd 1973]
- ATP + cob(I)alamin => triphosphate + adenosylcob(III)alamin (CobA has an ATP-binding P-loop motif, while EutT has a cysteine-rich region reminiscent of a conserved S-adenosylmethionine Fe-S cluster motif); Salmonella enterica, Salmonella enterica subsp. enterica serovar Typhimurium [Buan 2004]

References:
[Vitols 1966] Vitols, E.; Walker, G.A.; Huennekens, F.M. Enzymatic conversion of vitamin B-12s to a cobamide coenzyme, alpha-(5,6-dimethylbenzimidazolyl)deoxyadenosylcobamide (adenosyl-B-12) (1966), J. Biol. Chem., 241, 1455-1461.
[Mudd 1973] Mudd, S.H. The adenosyltransferases (1973), The Enzymes, 3rd. Ed. (Boyer P. D. ed. ), 8, 121-154.
[Beck 1980] Beck, W.S. Ribosome-associated vitamin B12s adenosylating enzyme of Lactobacillus leichmannii (1980), Methods Enzymol., 67, 41-56.
[Parry 1985] Parry, R.J.; Ostrander, J.M.; Arzu, I.Y. Studies of enzyme stereochemistry. Elucidation of the stereochemistry of the reaction catalyzed by cob(I)alamin adenosyltransferase (1985), J. Am. Chem. Soc., 107, 2190-2191.
[Debussche 1991] Debussche, L.; Couder, M.; Thibaut, D.; Cameron, B.; Crouzet, J.; Blanche, F. Purification and partial characterization of Cob(I)alamin adenosyltransferase from Pseudomonas denitrificans (1991), J. Bacteriol., 173, 6300-6302.
[Crouzet 1991] Crouzet, J.; Levy-Schil, S.; Cameron, B.; Cauchois, L.; Rigault, S.; Rouyez, M.C.; Blanche, F.; Debussche, L.; Thibaut, D. Nucleotide sequence and genetic analysis of a 13.1-kilobase-pair Pseudomonas denitrificans DNA fragment containing five cob genes and identification of structural genes encoding Cob(I)alamin adenosyltransferase, cobyric acid synthase, and bifunctional cobinamide kinase-cobinamide phosphate guanylyltransferase (1991), J. Bacteriol., 173, 6074-6087.
[Sato 1984] Sato, K.; Nakashima, T.; Shimizu, S. Assay, purification and characterization of cob(I)alamin adenosyltransferase of Protaminobacter ruber (1984), J. Nutr. Sci. Vitaminol., 30, 405-413.
[Suh 1995] Suh, S.J.; Escalante-Semerena, J.C. Purification and initial characterization of the ATP:corrinoid adenosyltransferase encoded by the cobA gene of Salmonella typhimurium (1995), J. Bacteriol., 177, 921-925.
[Fonseca 2001] Fonseca, M.V.; Escalante-Semerena, J.C. An in vitro reducing system for the enzymic conversion of cobalamin to adenosylcobalamin (2001), J. Biol. Chem., 276, 32101-32108.
[Johnson 2001] Johnson, C.L.; Pechonick, E.; Park, S.D.; Havemann, G.D.; Leal, N.A.; Bobik, T.A. Functional genomic, biochemical, and genetic characterization of the Salmonella pduO gene, an ATP:cob(I)alamin adenosyltransferase gene (2001), J. Bacteriol., 183, 1577-1584.
[Fonseca 2002] Fonseca, M.V.; Buan, N.R.; Horswill, A.R.; Rayment, I.; Escalante-Semerena, J.C. The ATP:co(I)rrinoid adenosyltransferase (CobA) enzyme of Salmonella enterica requires the 2'-OH group of ATP for function and yields inorganic triphosphate as its reaction byproduct (2002), J. Biol. Chem., 277, 33127-33131.
[Leal 2003] Leal, N.A.; Park, S.D.; Kima, P.E.; Bobik, T.A. Identification of the human and bovine ATP:Cob(I)alamin adenosyltransferase cDNAs based on complementation of a bacterial mutant (2003), J. Biol. Chem., 278, 9227-9234.
[Saridakis 2004] Saridakis, V.; Yakunin, A.F.; Xu, X.; Anandakumar, P.; Pennycooke, M.; Gu, J.; Cheung, F.; Lew, J.M.; Sanishvili, N.; Joachimiak, A.; Arrowsmith, C.H.; Edwards, A.M.; Christendat, D. The structural basis for methylmalonic aciduria. The crystal structure of archaeal ATP:cobalamin adenosyltransferase (2004), J. Biol. Chem., 279, 23646-23653.
[Stich 2005a] Stich, T.A.; Yamanishi, M.; Banerjee, R.; Brunold, T.C. Spectroscopic evidence for the formation of a four-coordinate Co2+ cobalamin species upon binding to the human ATP:cobalamin adenosyltransferase (2005), J. Am. Chem. Soc., 127, 7660-7661.
[Stich 2005b] Stich, T.A.; Buan, N.R.; Escalante-Semerena, J.C.; Brunold, T.C. Spectroscopic and computational studies of the ATP:corrinoid adenosyltransferase (CobA) from Salmonella enterica: insights into the mechanism of adenosylcobalamin biosynthesis (2005), J. Am. Chem. Soc., 127, 8710-8719.
[Buan 2004] Buan, N.R.; Suh, S.J.; Escalante-Semerena, J.C. The eutT gene of Salmonella enterica encodes an oxygen-labile, metal-containing ATP:corrinoid adenosyltransferase enzyme (2004), J. Bacteriol., 186, 5708-5714.
[Johnson 2004] Johnson, C.L.; Buszko, M.L.; Bobik, T.A. Purification and initial characterization of the Salmonella enterica PduO ATP:Cob(I)alamin adenosyltransferase (2004), J. Bacteriol., 186, 7881-7887.
[Leal 2004] Leal, N.A.; Olteanu, H.; Banerjee, R.; Bobik, T.A. Human ATP:cob(I)alamin adenosyltransferase and its interaction with methionine synthase reductase (2004), J. Biol. Chem., 279, 47536-47542.
[Schubert 2006] Schubert, H.L.; Hill, C.P. Structure of ATP-bound human ATP:cobalamin adenosyltransferase (2006), Biochemistry, 45, 15188-15196.
[Buan 2006a] Buan, N.R.; Rehfeld, K.; Escalante-Semerena, J.C. Studies of the CobA-type ATP:Co(I)rrinoid adenosyltransferase enzyme of Methanosarcina mazei strain Go1 (2006), J. Bacteriol., 188, 3543-3550.
[Buan 2005] Buan, N.R.; Escalante-Semerena, J.C. Computer-assisted docking of flavodoxin with the ATP:Co(I)rrinoid adenosyltransferase (CobA) enzyme reveals residues critical for protein-protein interactions but not for catalysis (2005), J. Biol. Chem., 280, 40948-40956.
[Buan 2006b] Buan, N.R.; Escalante-Semerena, J.C. Purification and initial biochemical characterization of ATP:Cob(I)alamin adenosyltransferase (EutT) enzyme of Salmonella enterica (2006), J. Biol. Chem., 281, 16971-16977.
[St.Maurice 2007] St.Maurice, M.; Mera, P.E.; Taranto, M.P.; Sesma, F.; Escalante-Semerena, J.C.; Rayment, I. Structural characterization of the active site of the PduO-type ATP:Co(I)rrinoid adenosyltransferase from Lactobacillus reuteri (2007), J. Biol. Chem., 282, 2596-2605.
[Erger 2007] Erger, K.E.; Conlon, T.J.; Leal, N.A.; Zori, R.; Bobik, T.A.; Flotte, T.R. In vivo expression of human ATP:cob(I)alamin adenosyltransferase (ATR) using recombinant adeno-associated virus (rAAV) serotypes 2 and 8 (2007), J. Gene Med., 9, 462-469.
[Zhang 2006] Zhang, J.; Dobson, C.M.; Wu, X.; Lerner-Ellis, J.; Rosenblatt, D.S.; Gravel, R.A. Impact of cblB mutations on the function of ATP:cob(I)alamin adenosyltransferase in disorders of vitamin B12 metabolism (2006), Mol. Genet. Metab., 87, 315-322.
[Tanaka 2007] Tanaka, Y.; Sasaki, T.; Kumagai, I.; Yasutake, Y.; Yao, M.; Tanaka, I.; Tsumoto, K. Molecular properties of two proteins homologous to PduO-type ATP:cob(I)alamin adenosyltransferase from Sulfolobus tokodaii. (2007), Proteins, 68, 446-457.
[Park 2008a] Park, A.K.; Moon, J.H.; Lee, S.H.; Chi, Y.M. Crystallization and preliminary X-ray crystallographic studies of a PduO-type ATP:cob(I)alamin adenosyltransferase from Bacillus cereus (2008), Acta Crystallogr. Sect. F, 64, 648-650.
[Mera 2007] Mera, P.E.; St Maurice, M.; Rayment, I.; Escalante-Semerena, J.C. Structural and functional analyses of the human-type corrinoid adenosyltransferase (PduO) from Lactobacillus reuteri (2007), Biochemistry, 46, 13829-13836.
[Fan 2008] Fan, C.; Bobik, T.A. Functional characterization and mutation analysis of human ATP:Cob(I)alamin adenosyltransferase (2008), Biochemistry, 47, 2806-2813.
[St Maurice 2008] St Maurice, M.; Mera, P.; Park, K.; Brunold, T.C.; Escalante-Semerena, J.C.; Rayment, I. Structural characterization of a human-type corrinoid adenosyltransferase confirms that coenzyme B12 is synthesized through a four-coordinate intermediate (2008), Biochemistry, 47, 5755-5766.
[Moon 2008] Moon, J.H.; Park, A.K.; Jang, E.H.; Kim, H.S.; Chi, Y.M. Crystal structure of a PduO-type ATP: cobalamin adenosyltransferase from Burkholderia thailandensis (2008), Proteins, 72, 1066-1070.
[Medina 2009] Medina, C.; Crespo-Rivas, J.; Moreno, J.; Espuny, M.; Cubo, M. Mutation in the cobO gene generates auxotrophy for cobalamin and methionine and impairs the symbiotic properties of Sinorhizobium fredii HH103 with soybean and other legumes (2009), Arch. Microbiol., 191, 11-21.
[Park 2008b] Park, K.; Mera, P.; Escalante-Semerena, J.; Brunold, T. Kinetic and spectroscopic studies of the ATP:corrinoid adenosyltransferase PduO from Lactobacillus reuteri: Substrate specificity and insights into the mechanism of Co(II)corrinoid reduction (2008), Biochemistry, 47, 9007-9015.
[Mera 2009] Mera, P.; Maurice, M.; Rayment, I.; Escalante-Semerena, J. Residue Phe112 of the human-type corrinoid adenosyltransferase (PduO) enzyme of lactobacillus reuteri is critical to the formation of the four-coordinate Co(II) corrinoid substrate and to the activity of the enzyme (2009), Biochemistry, 48, 3138-3145.
[Padovani 2009] Padovani, D.; Banerjee, R. A rotary mechanism for coenzyme B(12) synthesis by adenosyltransferase (2009), Biochemistry, 48, 5350-5357.
[Mera 2010] Mera, P.; Escalante-Semerena, J. Dihydroflavin-driven adenosylation of 4-coordinate Co(II) corrinoids: are cobalamin reductases enzymes or electron transfer proteins? (2010), J. Biol. Chem., 285, 2911-2917.
[Zhang 2009] Zhang, J.; Wu, X.; Padovani, D.; Schubert, H.; Gravel, R. Ligand-binding by catalytically inactive mutants of the cblB complementation group defective in human ATP:cob(I)alamin adenosyltransferase (2009), Mol. Genet. Metab., 98, 278-284.
[Park 2011] Park, A.K.; Chi, Y.M.; Moon, J.H. Crystal structure of PduO-Type ATP:Cob(I)alamin adenosyltransferase from Bacillus cereus in a complex with ATP (2011), Biochem. Biophys. Res. Commun., 408, 417-421.
[Moore 2012] Moore, T.C.; Newmister, S.A.; Rayment, I.; Escalante-Semerena, J.C. Structural insights into the mechanism of four-coordinate Cob(II)alamin formation in the active site of the Salmonella enterica ATP:Co(I)rrinoid adenosyltransferase enzyme: critical role of residues Phe91 and Trp93 (2012), Biochemistry, 51, 9647-9657.
[Park 2012] Park, K.; Mera, P.E.; Escalante-Semerena, J.C.; Brunold, T.C. Spectroscopic characterization of active-site variants of the PduO-type ATP:corrinoid adenosyltransferase from Lactobacillus reuteri: insights into the mechanism of four-coordinate Co(II)corrinoid formation (2012), Inorg. Chem., 51, 4482-4494.
[Park 2015] Park, K.; Mera, P.E.; Moore, T.C.; Escalante-Semerena, J.C.; Brunold, T.C. Unprecedented mechanism employed by the Salmonella enterica EutT ATP:Co(I)rrinoid adenosyltransferase precludes adenosylation of incomplete Co(II)rrinoids (2015), Angew. Chem. Int. Ed. Engl., 54, 7158-7161.
[Pallares 2014] Pallares, I.G.; Moore, T.C.; Escalante-Semerena, J.C.; Brunold, T.C. Spectroscopic studies of the Salmonella enterica adenosyltransferase enzyme SeCobA: molecular-level insight into the mechanism of substrate Cob(II)alamin activation (2014), Biochemistry, 53, 7969-7982.
[Pallares 2016] Pallares, I.G.; Moore, T.C.; Escalante-Semerena, J.C.; Brunold, T.C. Spectroscopic Studies of the EutT Adenosyltransferase from Salmonella enterica: Mechanism of Four-Coordinate Co(II)Cbl Formation (2016), J. Am. Chem. Soc., 138, 3694-3704.
[Moore 2014] Moore, T.C.; Mera, P.E.; Escalante-Semerena, J.C. The EutT enzyme of Salmonella enterica is a unique ATP:Cob(I)alamin adenosyltransferase metalloprotein that requires ferrous ions for maximal activity (2014), J. Bacteriol., 196, 903-910.
[Costa 2018] Costa, F.G.; Escalante-Semerena, J.C. A new class of EutT ATP Co(I)rrinoid adenosyltransferases found in Listeria monocytogenes and other Firmicutes does not require a metal ion for activity (2018), Biochemistry, 57, 5076-5087 .
[Stracey 2018] Stracey, N.G.; Costa, F.G.; Escalante-Semerena, J.C.; Brunold, T.C. Spectroscopic study of the EutT adenosyltransferase from Listeria monocytogenes evidence for the formation of a four-coordinate cob(II)alamin intermediate (2018), Biochemistry, 57, 5088-5095 .
[Costa 2020] Costa, F.G.; Greenhalgh, E.D.; Brunold, T.C.; Escalante-Semerena, J.C. Mutational and functional analyses of substrate binding and catalysis of the Listeria monocytogenes EutT ATP Co(I)rrinoid adenosyltransferase (2020), Biochemistry, 59, 1124-1136 .
[Ortiz de Orue Lucana 2016] Ortiz de Orue Lucana, D.; Hickey, N.; Hensel, M.; Klare, J.P.; Geremia, S.; Tiufiakova, T.; Torda, A.E. The crystal structure of the C-terminal domain of the Salmonella enterica PduO protein an old fold with a new heme-binding mode (2016), Front. Microbiol., 7, 1010 .
[Park 2016] Park, K.; Mera, P.E.; Escalante-Semerena, J.C.; Brunold, T.C. Resonance Raman spectroscopic study of the interaction between Co(II)rrinoids and the ATP corrinoid adenosyltransferase PduO from Lactobacillus reuteri (2016), J. Biol. Inorg. Chem., 21, 669-681 .